Organism: Pseudomonas putida (strain W619)

Member: Glycerol-3-phosphate dehydrogenase [NAD(P)+], gene gpsA (PputW619_3493), UniProt B1JAT7, EC 1.1.1.94
  dihydroxyacetone phosphate + NADH + H(+) => sn-glycerol 3-phosphate + NAD(+) [RHEA:11092]
  dihydroxyacetone phosphate + NADPH + H(+) => sn-glycerol 3-phosphate + NADP(+) [RHEA:11096]
  Location: Cytoplasm
  Function: Catalyzes the reduction of the glycolytic intermediate dihydroxyacetone phosphate (DHAP) to sn-glycerol 3-phosphate (G3P), the key precursor for phospholipid synthesis.
  Evidence for the pathway: by sequence model

Pathway: glycerophospholipid metabolism (membrane lipid metabolism) in Pseudomonas putida (strain W619).
